One subsystem of OptFlux repository model iMF721, a genome-scale metabolic model of an organism that the file does not name: 12 reactions and 12 genes.
The model file names no subsystems; reactions are grouped by the subsystem or pathway that their identifiers have in BiGG, VMH, KEGG or MetaCyc, so a group may be only a fragment of its pathway.

- NADPH + H+ + ALCTT <-> NADP + 2,3-Dihydroxy-isovalerate in the cytosol. 2,3-Dihydroxy-3-methylbutanoate:NADP+ oxidoreductase (isomerizing) (EC 1.1.1.86), encoded by PSHAa0849.
- 2,3-Dihydroxy-isovalerate -> H2O + 3-Methyl-2-oxobutanoate in the cytosol. 2,3-Dihydroxy-3-methylbutanoate hydro-lyase (EC 4.2.1.9), encoded by (PSHAa2769) or (PSHAb0129).
- H2O + 3-Methyl-2-oxobutanoate + 5-10-Methylenetetrahydrofolate <-> Tetrahydrofolate + 2-Dehydropantoate in the cytosol. 5,10-Methylenetetrahydrofolate:3-methyl-2-oxobutanoate (EC 2.1.2.11), encoded by PSHAa0602.
- NADP + Pantoate <-> NADPH + H+ + 2-Dehydropantoate in the cytosol. (R)-Pantoate:NADP+ 2-oxidoreductase (EC 1.1.1.169), encoded by (PSHAa2279) or (PSHAa0849).
- H2O + ACP <-> Phosphopantetheine + apo-ACP in the cytosol. [Acyl-carrier-protein] 4'-pantetheine-phosphohydrolase (EC 3.1.4.14), encoded by PSHAa2467.
- ATP + Phosphopantetheine <-> PPi + Dephospho-CoA in the cytosol. ATP:pantetheine-4'-phosphate adenylyltransferase (EC 2.7.7.3), encoded by PSHAa2282.
- ATP + Dephospho-CoA -> ADP + CoA in the cytosol. ATP:dephospho-CoA 3'-phosphotransferase (EC 2.7.1.24), encoded by PSHAa0379.
- ATP + PAN <-> ADP + 4-phosphopantothenate in the cytosol. ATP:pantothenate 4'-phosphotransferase (EC 2.7.1.33), encoded by PSHAa2912.
- CTP + L-Cysteine + 4-phosphopantothenate -> PPi + CMP + (R)-4'-Phosphopantothenoyl-L-cysteine in the cytosol. phosphopantothenate-cysteine ligase (EC 6.3.2.5), encoded by PSHAa2644.
- H+ + (R)-4'-Phosphopantothenoyl-L-cysteine -> CO2 + Phosphopantetheine in the cytosol. N-[(R)-4'-Phosphopantothenoyl]-L-cysteine carboxy-lyase (EC 4.1.1.36), encoded by PSHAa2644.
- ATP + L-Cysteine + 4-phosphopantothenate -> PPi + AMP + (R)-4'-Phosphopantothenoyl-L-cysteine in the cytosol. (R)-4'-Phosphopantothenate:L-cysteine ligase (EC 6.3.2.5), encoded by PSHAa2644.
- CO2 + ALCTT <-> 2 Pyruvate + H+ in the cytosol. 2-Acetolactate pyruvate-lyase (carboxylating) (EC 2.5.1.-), encoded by PSHAb0464 and PSHAb0463.

Subsystem: Pantothenate and CoA biosynthesis